Ortholog: type IV secretion system protein TrbK
KEGG ortholog K20555
Symbol: trbK

[Pathways]
  Quorum sensing (map02024)

[Functional classification]
  KEGG Orthology (KO) > Brite Hierarchies > Protein families: signaling and cellular processes > Secretion system
  Secretion system > Type IV secretion system > Trb secretion system protein

[Cross-references]
  TC: 3.A.7.4

[References]
  Alt-Morbe J et al. The conjugal transfer system of Agrobacterium tumefaciens octopine-type Ti plasmids is closely related to the transfer system of an IncP plasmid and distantly related to Ti plasmid vir genes. J Bacteriol 178:4248-57 (1996) PMID:8763954
  Torres Tejerizo G et al. Rhizobial plasmid pLPU83a is able to switch between different transfer machineries depending on its genomic background. FEMS Microbiol Ecol 88:565-78 (2014) doi:10.1111/1574-6941.12325
